Caption: The expression profiles of genes involved in the anthocyanin/flavonoid pathway. PAL, phenylalanine ammonia lyase; C4H, cinnamate 4-hydroxylase; 4CL, 4-coumarate-CoA ligase; CHS, chalcone synthase; CHI, chalcone isomerase; F3H, flavanone 3-hydroxyl enzyme; FLS, flavonol synthase; DFR, dihydroflavonol reductase; ANS, anthocyanin synthase; UFGT, flavonoid 3-O-glucosyltransferase.
Paper: Integrated Metabolome and Transcriptome Analysis Reveals a Regulatory Network of Fruit Peel Pigmentation in Eggplant (Solanum melongena L.). Xiaohui Zhou, et al. Int J Mol Sci. 2022 Nov;23(21):13475. PMC9657510, F6
Pathway figure: Integrated Metabolome and Transcriptome Analysis Reveals a Regulatory Network of Fruit Peel Pigmentation in Eggplant (Solanum melongena L.)
